Organism: Streptomyces griseus

Member: dTDP-4-dehydrorhamnose reductase, gene strL, UniProt P29781, EC 1.1.1.133
  dTDP-beta-L-rhamnose + NADP(+) = dTDP-4-dehydro-beta-L-rhamnose + NADPH + H(+) [RHEA:21796]
  Cofactors: Mg(2+)
  Evidence for the pathway: curator inference (PMID:1661369)
Member: dTDP-4-dehydrorhamnose 3,5-epimerase, gene strM, UniProt P29783, EC 5.1.3.13
  dTDP-4-dehydro-6-deoxy-alpha-D-glucose = dTDP-4-dehydro-beta-L-rhamnose [RHEA:16969]
  Evidence for the pathway: by similarity

Pathway: dTDP-L-rhamnose biosynthesis (carbohydrate biosynthesis) in Streptomyces griseus.
